Enzyme: 3,4-dihydroxy-9,10-secoandrosta-1,3,5(10)-triene-9,17-dione 4,5-dioxygenase
EC 1.13.11.25
Class: Oxidoreductases > Acting on single donors with incorporation of molecular oxygen (oxygenases) > With incorporation of two atoms of oxygen
Systematic name: 3,4-dihydroxy-9,10-secoandrosta-1,3,5(10)-triene-9,17-dione:oxygen 4,5-oxidoreductase (ring-opening)
Also called: steroid 4,5-dioxygenase; 3-alkylcatechol 2,3-dioxygenase; 3,4-dihydroxy-9,10-secoandrosta-1,3,5(10)-triene-9,17-dione:oxygen 4,5-oxidoreductase (decyclizing)

## Reaction
* 3,4-dihydroxy-9,10-secoandrosta-1,3,5(10)-triene-9,17-dione + O2 = 3-hydroxy-5,9,17-trioxo-4,5:9,10-disecoandrosta-1(10),2-dien-4-oate

## Reactions in KEGG
* 3,4-Dihydroxy-9,10-secoandrosta-1,3,5(10)-triene-9,17-dione + Oxygen <=> 3-Hydroxy-5,9,17-trioxo-4,5:9,10-disecoandrosta-1(10),2-dien-4-oate (R04597)

## Substrates
* 3,4-dihydroxy-9,10-secoandrosta-1,3,5(10)-triene-9,17-dione; O2

## Products
* 3-hydroxy-5,9,17-trioxo-4,5:9,10-disecoandrosta-1(10),2-dien-4-oate

## Pathways
* Steroid degradation (map00984)
* Metabolic pathways (map01100)
* Microbial metabolism in diverse environments (map01120)

## Comment
* Requires Fe2+. Also acts on 3-isopropylcatechol and 3-tert-butyl-5-methylcatechol.

## Orthologs
* 3,4-dihydroxy-9,10-secoandrosta-1,3,5(10)-triene-9,17-dione 4,5-dioxygenase (hsaC, K16049)

## History
* EC 1.13.11.25 created 1972

## References
* Gibson DT et al. Mechanisms of steroid oxidation by microorganisms. IX. On the mechanism of ring A cleavage in the degradation of 9,10-seco steroids by microorganisms. J Biol Chem 241:551-9 (1966) PMID:5908121
